Mir669a-4 (MGI:MGI:4834281)
GO-CAM causal activity model. Organism: Mus musculus.

Annotated activities:
- Mir669a-4 acts causally upstream of or within regulation of gene expression [PMID 20708584]
- Mir669a-4 acts causally upstream of or within negative regulation of skeletal muscle cell differentiation [PMID 21708977]